6-methylpretetramide 4-monooxygenase
Rhea reaction RHEA:50008

Enzyme classification: EC 1.14.13.232, 6-methylpretetramide 4-monooxygenase
Equation: 6-methylpretetramide + NADPH + O2 + 2 H(+) = 4-hydroxy-6-methylpretetramide + NADP(+) + H2O
Left side:
- 6-methylpretetramide [6-methylpretetramide(1−)]: CHEBI:132734; formula C20H14NO6, charge -1; SMILES Cc1c2cccc(O)c2c(O)c2c(O)c3c([O-])c(C(N)=O)c(O)cc3cc12
- NADPH [NADPH(4−)]: CHEBI:57783; formula C21H26N7O17P3, charge -4; SMILES NC(=O)C1=CN([C@@H]2O[C@H](COP(=O)([O-])OP(=O)([O-])OC[C@H]3O[C@@H](n4cnc5c(N)ncnc54)[C@H](OP(=O)([O-])[O-])[C@@H]3O)[C@@H](O)[C@H]2O)C=CC1
- O2 [dioxygen]: CHEBI:15379; formula O2, charge 0; SMILES O=O
- 2 x H(+) [hydron]: CHEBI:15378; formula H, charge 1; SMILES [H+]
Right side:
- 4-hydroxy-6-methylpretetramide: CHEBI:28464; formula C20H15NO7, charge 0; SMILES Cc1c2cccc(O)c2c(O)c2c(O)c3c(O)c(C(N)=O)c(O)c(O)c3cc12
- NADP(+) [NADP(3−)]: CHEBI:58349; formula C21H25N7O17P3, charge -3; SMILES NC(=O)c1ccc[n+]([C@@H]2O[C@H](COP(=O)([O-])OP(=O)([O-])OC[C@H]3O[C@@H](n4cnc5c(N)ncnc54)[C@H](OP(=O)([O-])[O-])[C@@H]3O)[C@@H](O)[C@H]2O)c1
- H2O [water]: CHEBI:15377; formula H2O, charge 0; SMILES O
Reaction SMILES (left to right): CC1=C2\C=CC=C(O)\C2=C(O)\C2=C(/O)C3=C([O-])C(C(N)=O)=C(O)C=C3\C=C\12.NC(=O)C1=CN([C@@H]2O[C@H](COP(=O)([O-])OP(=O)([O-])OC[C@H]3O[C@@H](N4C=NC5=C4N=CN=C5N)[C@H](OP(=O)([O-])[O-])[C@@H]3O)[C@@H](O)[C@H]2O)C=CC1.O=O.[H+].[H+]>>CC1=C2\C=CC=C(O)\C2=C(O)\C2=C(/O)C3=C(O)C(C(N)=O)=C(O)C(O)=C3\C=C\12.NC(=O)C1=CC=C[N+]([C@@H]2O[C@H](COP(=O)([O-])OP(=O)([O-])OC[C@H]3O[C@@H](N4C=NC5=C4N=CN=C5N)[C@H](OP(=O)([O-])[O-])[C@@H]3O)[C@@H](O)[C@H]2O)=C1.[H]O[H]
Status: approved, chemically balanced.
Cross-references: MetaCyc RXN-17981; KEGG R05463

Enzymes curated in Swiss-Prot (2 proteins, 1 organisms):
- Streptomyces rimosus: oxyL, 6-methylpretetramide 4-monooxygenase (Q3S8Q4; experimental; PMID:18422316); oxyE, 6-methylpretetramide 4-monooxygenase (Q3S8R0; experimental; PMID:19472250)

Literature: PMID:18422316, PMID:19472250
